Organism: Bacteroides thetaiotaomicron VPI-5482
EC: 3.1.6.-
Specific function: Endosulfatase involved in the degradation of the glycosaminoglycans (GAGs) chondroitin sulfate (CS) and dermatan sulfate (DS). Efficiently hydrolyzes sulfate groups from a broad range of substrate size, including disaccharide to high molecular weight CS and DS polymers. Has a strict specificity for the 4-O-sulfate groups of galactosamine (PubMed:25002587). GAG-specific sulfatases play a key role in the persistence of the major human gut symbiont B.thetaiotaomicron in the host gastrointestinal tract (PubMed:25002587).
Domains: Sulfatase (PF00884)

## Gene Ontology
Molecular function: arylsulfatase activity

## References
PMID 19321416, PMID 12663928, PMID 25002587

Protein: Endo-4-O-sulfatase (gene (GENBANK) PUTATIVE SULFATASE YIDJ, UniProt Q8A2F6, HMDBP13561)